Curated chemical-gene interactions, Comparative Toxicogenomics Database
Organism: Homo sapiens

Effects on cell and tissue processes:
- [Zoledronic Acid affects regulation of cellular metabolic process] which results in increased abundance of the compound, in Kidney Tubules, Proximal, Epithelial Cells, Cell Line (PMID 28871336)

Compound: N-oleoyl taurine (MeSH C581016)
